Ortholog: phosphate-selective porin OprO and OprP
KEGG ortholog K07221
Symbol: oprO_P

Functional classification
* KEGG Orthology (KO) > Brite Hierarchies > Protein families: signaling and cellular processes > Transporters
* Transporters > Other transporters > Pores ion channels

Genes in model organisms
* Pseudomonas aeruginosa PAO1: oprP, oprO

Cross-references
* COG: COG3746
* TC: 1.B.5.1

References
* Siehnel R et al. Sequence and relatedness in other bacteria of the Pseudomonas aeruginosa oprP gene coding for the phosphate-specific porin P. Mol Microbiol 4:831-8 (1990) PMID:1697017
